TRAK2 (Homo sapiens): relations recorded in Comparative Toxicogenomics Database
This database curates links between chemicals and genes. Its gene-to-gene pairs are inferred by rule, often only because both genes are linked to the same chemical, so the cited papers may not show a direct effect.

TRAK2 has its expression controlled by NOG [PMID 27188386].
TRAK2 has its state changed by ABCB1 [PMID 25728017, 28903495]; ALAD [PMID 16341691, 19515364, 20510440, 28903495, 30025905, 30081045]; ALDH2 [PMID 28212632, 28903495]; BACH1 [PMID 28903495, 36096218]; GCLM [PMID 25728017, 28903495]; GSTT1 [PMID 25728017, 28903495]; HECTD4 [PMID 28212632, 28903495]; MT2A [PMID 22005883, 28903495]; MYL2 [PMID 28212632, 28903495]; SLC11A2 [PMID 25483413, 28903495]; SLC4A7 [PMID 17687451, 28903495]; STIM1 [PMID 24953315, 28903495]; TRPC1 [PMID 24953315, 28903495]; VDR [PMID 19515364, 20692022, 23433214, 28903495].
TRAK2 is affected by 14-Deoxy-11,12-didehydroandrographolide [PMID 22101062]; 17beta-estradiol [PMID 16514628]; 4-hydroxyphenyl retinamide [PMID 16671099]; FR900359 [PMID 37730182]; N(alpha)-methyl-L-tryptophan [PMID 31054353]; afimoxifene [PMID 16514628]; aflatoxin B1 [PMID 27153756]; atrazine [PMID 22378314]; benzo[a]pyrene diol epoxide I [PMID 20018196, 20382639]; cadmium atom [PMID 35301059]; cannabidiol [PMID 27714895]; cisplatin [PMID 27392435]; cobalt dichloride [PMID 19376846]; copper(II) sulfate [PMID 18579281, 19549813]; dorsomorphin [PMID 27188386]; doxorubicin [PMID 29803840]; fulvestrant [PMID 16514628]; iron dichloride [PMID 35984750]; lead(0) [PMID 28903495]; methyl methanesulfonate [PMID 23649840]; ochratoxin A [PMID 29098329]; paracetamol [PMID 22230336]; phenylmercury acetate [PMID 26272509, 27188386]; raloxifene hydrochloride [PMID 16514628]; silicon dioxide [PMID 25351596].
TRAK2 is affected by sunitinib [PMID 31533062]; temozolomide [PMID 31758290]; uranium atom [PMID 15672453]; valproic acid [PMID 19101580, 23179753, 24383497, 24935251, 27188386, 28001369].